LARP1: innate immunity interactions
Curated in InnateDB. Organism: Homo sapiens.

- EZH2 interacts with LARP1 (physical association). anti bait coimmunoprecipitation, epithelial cell, prostate gland, PMID 24457600; affinity chromatography technology, PMID 24457600
- LARP1 interacts with C19orf66 (physical association). pull down, epithelial cell, liver, PMID 26735137
- Phosphorylation of LARP1 by SRPK1 (phosphorylation reaction; SRPK1 as enzyme, LARP1 as enzyme target). protein kinase assay, PMID 23602568
- RNF2 interacts with LARP1 (physical association). anti bait coimmunoprecipitation, epithelial cell, prostate gland, PMID 24457600; affinity chromatography technology, PMID 24457600
- SUZ12 interacts with LARP1 (physical association). anti bait coimmunoprecipitation, epithelial cell, prostate gland, PMID 24457600; affinity chromatography technology, PMID 24457600